Pathway figure: T Cell Cosignaling Molecules in Transplantation
Paper: T Cell Cosignaling Molecules in Transplantation. Mandy L. Ford. Immunity. ;44(5):1020-1033. PMC5260013, F3
Text mining of the figure suggests these Homo sapiens genes: CSF2RA, CD40LG, CD4, CD40, ITGAM

Caption: Classic T cell licensing involves CD154 expressed on activated CD4+ T cells ligating CD40 expressed on DC or other APC, resulting in transmission of an activating signal into the APC (red arrows represent directionality of signaling). CD154-CD40 interactions can also occur through ligation of CD154+ CD4+ T cells by CD40-expressing CD8+ T cells. There is potentially also a role for CD154 expressed on the surface of a CD11c+ DC, binding to CD40 on the surface of an activated CD8+ T cell. Finally, CD154 expressed on CD4+ T cells can also interact with CD11b+ monocytes or macrophages.
